CRL3 E3 ubiquitin ligase complex, KLHL34 variant
Organism: Homo sapiens
Complex Portal accession: CPX-8202
Also called: BCR E3 ubiquitin ligase complex, KLHL34 variant; CRL3-KLHL34 complex
Assembly: Heterohexamer

E3 ubiquitin ligase which catalyzes the transfer of ubiquitin from an E2 enzyme to a substrate bound to a substrate receptor by promoting the formation of an isopeptide bond between the Ub carboxy-terminus and specific lysine side chains on the substrate.

Properties: The cullin protein (CUL3) acts as an assembly factor that provides a scaffold for assembly of a RING box-domain protein (RBX1) and a BTB (Bric-a-brac, Tramtrack, and Broad) domain-containing proteins as substrate receptor. The BTB adaptor domain dimerizes and recruits two CUL3 subunits into the CRL3 complex via an 8 amino acid N-terminal extension sequence of CUL3 which enables binding to the 3-box, a two-helix extension of the BTB domain, in a hydrophobic groove centrally located between the BTB and BACK domains of the adaptor. The BTB-containing proteins typically host a second protein-protein interaction domain, so that a single subunit functions as both adaptor and substrate-recognition module.

Gene Ontology: Cul3-RING ubiquitin ligase complex (GO:0031463); proteasome-mediated ubiquitin-dependent protein catabolic process (GO:0043161); ubiquitin protein ligase activity (GO:0061630); ubiquitin binding (GO:0043130)

Components:
1. RBX1 (E3 ubiquitin-protein ligase RBX1, UniProt P62877), 2 copies
2. CUL3 (Cullin-3, UniProt Q13618), 2 copies
3. KLHL34 (Kelch-like protein 34, UniProt Q8N239), 2 copies

EC: 2.3.2.32
Reactome: R-HSA-976101
Evidence: biological system reconstruction evidence based on inference from background scientific knowledge used in manual assertion (ECO:0005547)
References: PMID 35580799, PMID 24959344, PMID 29249570